Isatin
Caenorhabditis elegans, Comparative Toxicogenomics Database, MeSH D007510

Interactions in context:
- DHS-21 protein results in increased metabolism of Isatin (PMID 21300042)
- R119.3 protein results in increased metabolism of Isatin (PMID 21300042)
